EC 3.1.1 (BRENDA)
KEGG pathways: Ascorbate and aldarate metabolism; Biosynthesis of secondary metabolites; Biosynthesis of type II polyketide products; Glycerolipid metabolism; Glycerophospholipid metabolism; Microbial metabolism in diverse environments; Phosphonate and phosphinate metabolism; Retinol metabolism; Tropane, piperidine and pyridine alkaloid biosynthesis; Vitamin B6 metabolism
MetaCyc pathways: 2,4-dichlorotoluene degradation; 2-deoxy-D-ribose degradation II; 3-(4-sulfophenyl)butanoate degradation; 4-hydroxyacetophenone degradation; 4-methylcatechol degradation (ortho cleavage); 5-hydroxymethylfurfural degradation; L-ascorbate biosynthesis V (euglena, D-galacturonate pathway); L-ascorbate biosynthesis VII (plants, D-galacturonate pathway); L-ascorbate degradation I (bacterial, anaerobic); L-fucose degradation II; T-2 toxin biosynthesis; anditomin biosynthesis; cyclohexanol degradation; daunorubicin biosynthesis; deoxynivalenol biosynthesis; geranyl acetate biosynthesis; heparan sulfate biosynthesis; indole-3-acetate activation II; nivalenol biosynthesis; phosalacine biosynthesis; phosphatidylcholine resynthesis via glycerophosphocholine; phosphinothricin tripeptide biosynthesis; pinoresinol degradation; rutin degradation; syringate degradation; tryptoquialanine biosynthesis; vitamin B6 degradation II